Equation: a quinone + D-glucose = D-glucono-1,5-lactone + a quinol
Left side:
- a quinone [1,4-benzoquinones]: CHEBI:132124; formula C6O2R4, charge 0; SMILES [1*]C1=C([2*])C(=O)C([3*])=C([4*])C1=O
- D-glucose [D-glucopyranose]: CHEBI:4167; formula C6H12O6, charge 0; SMILES OC[C@H]1OC(O)[C@H](O)[C@@H](O)[C@@H]1O
Right side:
- D-glucono-1,5-lactone: CHEBI:16217; formula C6H10O6, charge 0; SMILES O=C1O[C@H](CO)[C@@H](O)[C@H](O)[C@H]1O
- a quinol [hydroquinones]: CHEBI:24646; formula C6H2O2R4, charge 0; SMILES [1*]c1c([2*])c(O)c([3*])c([4*])c1O
Reaction SMILES (left to right): [1*]C1=C([2*])C(=O)C([3*])=C([4*])C1=O.OC[C@H]1OC(O)[C@H](O)[C@@H](O)[C@@H]1O>>O=C1O[C@H](CO)[C@@H](O)[C@H](O)[C@H]1O.[1*]C1=C(O)C([4*])=C([3*])C(O)=C1[2*]
Status: approved, chemically balanced.
Specific form of: D-glucose + A = D-glucono-1,5-lactone + AH2 (RHEA:24540)
General form of 1 reaction(s):
- a ubiquinone + D-glucose = D-glucono-1,5-lactone + a ubiquinol (RHEA:22152)

Enzymes curated in Swiss-Prot (2 proteins, 2 organisms):
- Drosophila melanogaster (Fruit fly): Gld (P18173)
- Drosophila pseudoobscura pseudoobscura (Fruit fly): Gld (P18172)

Literature: PMID:21903757, PMID:12573242, PMID:6413974, PMID:22151971, PMID:12770264, PMID:6034674

Enzyme classification: EC 1.1.5.9, glucose 1-dehydrogenase (FAD, quinone)
Gene Ontology function: GO:0140762 glucose dehydrogenase (FAD, quinone) activity
Cross-references: MetaCyc GLUCOSE-DEHYDROGENASE-ACCEPTOR-RXN; KEGG R00305
Rhea entry RHEA:47372.
